Possible Homo sapiens genes, matched automatically to the figure's text: ABI3, BAK1, BRD2, MAPK6

Caption: Crosstalk between BR signaling and other phytohormones in rice. Schematic illustration of the crosstalk between BR signaling and other plant hormone pathways, including (A) abscisic acid (ABA), (B) jasmonic acid (JA), (C) gibberellins (GA), (D) auxin, (E) cytokinins (CTK), and (F) strigolactone (SL). Arrows indicate activation or promotion, blunt-ended lines indicate inhibition, and dashed arrows denote indirect or multi-step regulation. The curve represents transcriptional regulation, while “+P” or “+Ub” represent phosphorylation or ubiquitination, respectively
Paper: Harnessing brassinosteroid signaling in rice: from molecular pathways to environmentally adaptive breeding. Shuai Li, et al. Front Plant Sci. 2026 Feb 25;17(NA). PMC12976023, F4
Pathway figure: Crosstalk between BR signaling and other phytohormones in rice
